# Glycyrrhiza extract (JP17)
KEGG drug D06811
Also called: Crude glycyrrhiza extract (JP17)

## Properties
Source: Glycyrrhiza uralensis, Glycyrrhiza glabra
Component: Glycyrrhizin, Glabric acid, Liquiritin, Liquiritigenin, Isoliquiritin, Isoliquiritigenin, Licoricidin, Glycyrol, Formononetin, Licoricone, Polyamine

## Efficacy
Antitussive, Anti-ulcerative, Expectorant

## Classification
Classification of Japanese OTC drugs > Agents for respiratory organs > 26 Antitussives and expectorants
Classification of Japanese OTC drugs > Agents for dental and stomatological use > 73 Stomatologic and laryngologic remedies (incl. toche without claims for cough and phlegm)
Crude drugs > Dicot plants: rosids > Fabaceae (pea family)
Drugs listed in the Japanese Pharmacopoeia > Crude drugs

## Comment
Fabaceae (pea family) Glycyrrhiza root and stolon
Major component: Glycyrrhizin
Same as: E00177
Product (mixture): D08697<JP>

## Cross-references
CAS: 68916-91-6
PubChem: 47208462
» Japanese version   » Back
